Glutamine metabolism and macrophage polarization
Glutamine Metabolism in Macrophages: A Novel Target for Obesity/Type 2 Diabetes. Wenkai Ren, et al. Adv Nutr. 2019 Mar;10(2):321-330. PMC6416106, F2

Glutamine metabolism and macrophage polarization. In M1 macrophages, succinate accumulates due to glutamine-dependent anerplerosis and the GABA shunt. Succinate stabilizes HIF-1α through inhibiting the enzymatic activities of PHD or ROS, resulting in specific regulation of expression of IL-1β and other HIF-1α–dependent genes, including enzymes required for glycolysis. In M2 macrophages, α-ketoglutarate generated from glutaminolysis is essential for OXPHOS and FAO and promotes an M2 phenotype through Jmjd3 (a key enzyme for demethylation of H3K27)-dependent demethylation of H3K27 on the promoters of M2-specific marker genes, as well as inhibition of the activation of IKK through PHD, which inhibits the activation of IKKβ through hydroxylation of IKKβ on P191. Glutamine also supports M2 macrophage polarization through the glutamine–UDP-GlcNAc pathway. Also, M2 macrophages have a potential isocitrate to α-ketoglutarate conversion breakpoint in the metabolic flow of the TCA cycle. Pathways in black are enhanced in M1 macrophages, the pathways in blue are impaired, and pathways in red enhance differentiation of M2 macrophages. ABAT, 4-aminobutyrate aminotransferase; FAO, fatty acid oxidation; GABA, γ-aminobutyric acid; GlcNAc, glutamine–UDP-N-acetylglucosamine; GLS; glutaminase; GS, glutamine synthetase; HIF-1α, hypoxia inducible factor 1α; Idh1, isocitrate dehydrogenase 1; IKK, inhibitor of NF-κB kinase; Jmjd3, Jumonji domain-containing 3; KGDHC, α-ketoglutarate dehydrogenase complex; OXPHOS, oxidative phosphorylation; PHD, prolyl hydroxylase domain; ROS, reactive oxygen species; TCA, tricarboxylic acid.

Possible Homo sapiens genes, matched automatically to the figure's text: IDH1, ABAT, IL16
